Text mining of the figure suggests these Homo sapiens genes: AMBRA1, ATG12, ATG5, ATG7, EEA1, LAMP1

Caption: Autophagic flux and interdependency of the intracellular pathways. Autophagic Flux: The four major stages of the autophagic pathway are shown in yellow boxes (initiation, formation, membrane expansion and maturation). Autophagy is a highly regulated process, focused on the lysosomal degradation of cellular components and/or recycling of cytosolic compounds. Initiation of formation of the phagophore begins when the ULK kinase complex is activated. A dedicated cohort of ATG proteins assemble into functional complexes, which are activated and recruited to membranes to initiate autophagy. The lipidation of ATG8/microtubule- associated protein 1 light chain 3 (LC3), promoting the conversion of LC3-I into LC3-II in membrane expansion stage and the degradation of p62/SQSTM1 (Sequestosome 1) in maturation stage are pivotal steps of autophagic process. Importantly, autophagic flux may be modulated by different drugs (here represented at blue font). PE, phosphatidylethanolamine; ER, Endoplasmic reticulum. Interdependency of the intracellular pathways: The endocytic pathway seems to be the scaffold for other intracellular pathways, such as the recycling, lysosomal and the autophagic pathway, with the endosome (here represented in purple boxes) being the main responsible for the interplay between these pathways. The interdependency of those intracellular pathways influences a series of cellular processes and consequently its deregulation may cause different pathologies, including cancer. LAMP-1, Lysosome-associated membrane glycoprotein- marker of late endosome/lysosome; EEA1, Early Endosome Antigen 1- typical marker of early endosome.
Paper: Modulation of Autophagy in Adrenal Tumors. Diana Sousa, et al. Front Endocrinol (Lausanne). 2022;13:937367. PMC9373848, F1
Pathway figure: Autophagy in Adrenal Tumors
